Reaction: O2 + 1,1,1-Trichloro-2,2-bis(4-chlorophenyl)ethane <-> cis-2,3-Dihydrodiol 1,1,1-Trichloro-2,2-bis(4'-chlorophenyl)ethane (SABIO-RK)